A compound

Properties
Formula: C20H22O7
Exact mass: 374.1366
Mol weight: 374.38

Reactions
this compound <=> Kievitone + H2O (R03622, EC 4.2.1.95)

Classification
Lipids > PK  Polyketides > PK12 Flavonoids > PK1205 Isoflavonoids
Phytochemical compounds > Flavonoids > Isoflavonoids > Isoflavanones

This compound is Kievitone hydrate.
KEGG compound C02549

Cross-references
CAS: 62682-11-5
PubChem: 5553
KNApSAcK: C00020635
NIKKAJI: J2.738.941D
